4,4-dimethyl-14alpha-hydroxymethyl-5alpha-cholesta-8,24-dien-3beta-ol (cpd24498) in ModelSEED biochemistry

formula C30H50O2, charge 0, mass 442.0; SMILES CC(C)=CCC[C@@H](C)[C@H]1CC[C@@]2(CO)C3=C(CC[C@]12C)[C@@]1(C)CC[C@H](O)C(C)(C)[C@@H]1CC3; InChIKey DWVYYKFZEDMMPU-PUXRVUTHSA-N

Synonyms: 30-hydroxylanosterol

MetaCyc CPD-4568

Formed in:
- NADPH + O2 + H+ + Lanosterol => H2O + NADP + 4,4-dimethyl-14alpha-hydroxymethyl-5alpha-cholesta-8,24-dien-3beta-ol (rxn26892, EC 1.14.13.70)
- NADPH + O2 + Lanosterol => NADP + 4,4-dimethyl-14alpha-hydroxymethyl-5alpha-cholesta-8,24-dien-3beta-ol (rxn31031)
- O2 + Lanosterol + Reduced flavin <=> H2O + H+ + Flavin + 4,4-dimethyl-14alpha-hydroxymethyl-5alpha-cholesta-8,24-dien-3beta-ol (rxn45166)
- O2 + 2 H+ + Lanosterol + 2 Reduced-ferredoxins <=> H2O + 4,4-dimethyl-14alpha-hydroxymethyl-5alpha-cholesta-8,24-dien-3beta-ol + 2 Oxidized-ferredoxins (rxn57006)
Consumed in:
- NADPH + O2 + H+ + 4,4-dimethyl-14alpha-hydroxymethyl-5alpha-cholesta-8,24-dien-3beta-ol => 2 H2O + NADP + 4,4-dimethyl-14alpha-formyl-5alpha-cholesta-8,24-dien-3beta-ol (rxn26894, EC 1.14.13.70)
- NADPH + O2 + 4,4-dimethyl-14alpha-hydroxymethyl-5alpha-cholesta-8,24-dien-3beta-ol <=> NADP + 4,4-dimethyl-14alpha-formyl-5alpha-cholesta-8,24-dien-3beta-ol (rxn31032)
- O2 + Reduced flavin + 4,4-dimethyl-14alpha-hydroxymethyl-5alpha-cholesta-8,24-dien-3beta-ol <=> 2 H2O + H+ + Flavin + 4,4-dimethyl-14alpha-formyl-5alpha-cholesta-8,24-dien-3beta-ol (rxn47466)
- O2 + 2 H+ + 4,4-dimethyl-14alpha-hydroxymethyl-5alpha-cholesta-8,24-dien-3beta-ol + 2 Reduced-ferredoxins <=> 2 H2O + 4,4-dimethyl-14alpha-formyl-5alpha-cholesta-8,24-dien-3beta-ol + 2 Oxidized-ferredoxins (rxn58700)